mouse-Fat1-eye development
Organism: Mus musculus
Type: Gene Ontology causal activity model
Gene products: Fat1

Activities:
1. activity of Fat1 [mutant phenotype: PMID 26114487]
   occurs in: plasma membrane (part of epithelial cell (part of epithelium of lens (part of lens of camera-type eye))) [PMID 26114487]
   part of: establishment of epithelial cell apical/basal polarity involved in camera-type eye morphogenesis (part of epithelial cell morphogenesis (part of lens development in camera-type eye (part of camera-type eye development; results in development of lens of camera-type eye); results in morphogenesis of epithelial cell (part of epithelium of lens)); occurs in epithelial cell (part of epithelium of lens (part of lens of camera-type eye))) [PMID 26114487]
Other statements:
- lens fiber cell differentiation (part of lens development in camera-type eye (part of camera-type eye development (results in development of camera-type eye); results in development of lens of camera-type eye (part of camera-type eye)); occurs in lens fiber) [direct assay: PMID 26114487]